# The (Enterobacterial phage T4) Portal Protein 8 (PPP8) Family (TC 1.W.8)

Transporter Classification Database family. Class 1: Channels/Pores; subclass 1.W: . Superfamily: Phage Portal Protein (PPP) Superfamily.

The (Enterobacterial phage T4) Portal Protein 8 (PPP8) Family The phage T4 protein forms the portal vertex of the capsid (Michaud et al. 1989; Padilla-Sanchez et al. 2014). This portal plays critical roles in head assembly, genome packaging, neck/tail attachment, and genome ejection into the cytoplasm of the host cell. The portal protein multimerizes as a single ring-shaped homododecamer arranged around a central channel and binds to the terminase subunits to form the packaging machine. It attaches to the host inner membrane, most likely through interaction with the host YidC protein and forms together with chaperone gp40 an initiator complex to form the prohead Fokine et al. 2004; Quinten and Kuhn 2012).